Pathway figure: A mitogen-activated protein kinase (MAPK) pathway transduces and integrates intrinsic and environmental signals during stomatal production
Paper: Stomatal development: a plant's perspective on cell polarity, cell fate transitions and intercellular communication. On Sun Lau, et al. Development. 2012 Oct 15;139(20):3683-3692. PMC3445305, Fig. 3
Automatic matches of the figure's words to Homo sapiens gene names (unchecked): BAK1, COP1, BIN2, ICE1, TNFSF14

Caption: A mitogen-activated protein kinase (MAPK) pathway transduces and integrates intrinsic and environmental signals during stomatal production. A signal transaction cascade involving the MAPKKK YDA, MKK4/5 and MPK3/6 is employed to repress stomatal production. The EPFL-ERf-TMM module (including the antagonistic STOMAGEN) functioning within the stomatal lineage lies genetically upstream of YDA, activating it through an as yet unknown mechanism. The activated stomatal MAPK module can regulate stomatal development at multiple stages. Shown here is its repression of meristemoid production by MPK3/6 phosphorylation and downregulation of SPCH that is initiated upstream by the EPF2-ERECTA pair. The downstream targets of the MAPK pathway activated by the EPF1-ERL1 pair are not known. An intermediate signaling component in the brassinosteroid (BR) pathway, the GSK3-like kinase BIN2, interfaces with the stomatal development pathway at two levels: by phosphorylating and inhibiting YDA (thus increasing stomata) and by phosphorylating and repressing SPCH (thus decreasing stomata). Light also regulates the number of stomata through the ubiquitin E3 ligase COP1, a central repressor in light signal transduction. Genetic evidence has placed YDA downstream of COP1 but the nature of their molecular link is not known. Arrows indicate positive interactions, T-bars negative interactions. Solid lines indicate confirmed biochemical interactions and dashed lines are indirect or genetic interactions. BAK1, BRI1-ASSOCIATED RECEPTOR KINASE 1; BRI1, BR INSENSITIVE 1; BSU1f, family of BRI1-SUPPRESSOR 1.
